CMP-3-deoxy-D-manno-octulosonate biosynthesis in Burkholderia pseudomallei (strain 1710b)

Class: Nucleotide-sugar biosynthesis

Sub-pathway: CMP-3-deoxy-D-manno-octulosonate from 3-deoxy-D-manno-octulosonate and CTP
Step 1 of 1: 3-deoxy-manno-octulosonate cytidylyltransferase, gene kdsB (BURPS1710b_1081), UniProt Q3JVB0, EC 2.7.7.38
  3-deoxy-alpha-D-manno-oct-2-ulosonate + CTP = CMP-3-deoxy-beta-D-manno-octulosonate + diphosphate [RHEA:23448]
  Location: Cytoplasm
  Function: Activates KDO (a required 8-carbon sugar) for incorporation into bacterial lipopolysaccharide in Gram-negative bacteria.
  Evidence for the pathway: by sequence model
